IgE - Ig lambda 1 immunoglobulin complex, constant regions
Organism: Homo sapiens
Complex Portal accession: CPX-6970
Also called: IgA antibody complex
Assembly: Heterotetramer

Membrane-bound or secreted glycoprotein produced by B lymphocytes. In the recognition phase of humoral immunity, the membrane-bound immunoglobulins serve as receptors which, upon binding of a specific antigen, trigger the clonal expansion and differentiation of B lymphocytes into immunoglobulin-secreting plasma cells. Secreted immunoglobulins (also known as antibodies) mediate the effector phase of humoral immunity, which results in the elimination of bound antigens. IgE is associated with hypersensitivity, allergies and a response to parasitic worms. Binds with extremely high affinity to FcERI/MS4A2 (Q01362) which is expressed on mast cells, basophils, Langerhans cells and eosinophils, up-regulating the FceR on these cells.

Properties: Immunoglobulins consist of two heavy (H) and two light (L) chain subunits. All subunits both contain extracellular constant and variable domains; the variable domains are omitted from this entry as they are unique to each B cell. The antigen binding site is formed by three regions of sequence variability (the complementarity determining regions, or CDRs) of one heavy chain pairing with the three CDRs of its associated light chain. The variable domains are assembled by a process called V-(D)-J rearrangement and can then be subjected to somatic hypermutations which, after exposure to antigen and selection, allow affinity maturation for a particular antigen. Thus, each immunoglobulin has two antigen binding sites with remarkable affinity for a specific antigen.

Gene Ontology: plasma membrane (GO:0005886); adaptive immune response (GO:0002250); antigen binding (GO:0003823); immunoglobulin receptor binding (GO:0034987); B cell receptor signaling pathway (GO:0050853); extracellular space (GO:0005615); IgE immunoglobulin complex (GO:0071742)

Components:
1. IGHE (Immunoglobulin heavy constant epsilon, UniProt P01854), 2 copies
2. IGLC1 (Immunoglobulin lambda constant 1, UniProt P0CG04), 2 copies

Reactome: R-HSA-1591211
Evidence: biological system reconstruction evidence based on inference from background scientific knowledge used in manual assertion (ECO:0005547)
References: PMID 20176268